Nitrate (cpd00209) in ModelSEED biochemistry

formula NO3, charge -1, mass 62.0; SMILES O=[N+]([O-])[O-]; InChIKey NHNBFGGVMKEFGY-UHFFFAOYSA-N

Synonyms: NITRATE ION; NO3; NO3(-); NO3-; Nitric acid; [NO3](-); aqua fortis; nitrate(1-)

KEGG C00244; MetaCyc CPD-15028, NITRATE; ChEBI 17632; BiGG no3

Formed in:
- Nitrite + Cytochrome c3+ <=> Cytochrome c2+ + Nitrate (rxn00820, EC 1.7.99.4)
- NADH + 2 O2 + 2 NO => NAD + H+ + 2 Nitrate (rxn03990, EC 1.14.12.17)
- NADPH + 2 O2 + 2 NO => NADP + H+ + 2 Nitrate (rxn03991, EC 1.14.12.17)
- H2O [inside] + ATP [inside] + Nitrate [outside] => ADP [inside] + Phosphate [inside] + H+ [inside] + Nitrate [inside] (rxn05171, EC 3.6.3.26, 7.3.2.e)
- H+ [outside] + Nitrate [outside] <=> H+ [inside] + Nitrate [inside] (rxn05627)
- H2O + Nitrite + 2 Oxidizedferredoxin <=> 3 H+ + Nitrate + 2 Reducedferredoxin (rxn05894, EC 1.7.7.2)
- Nitrite + A <=> Nitrate + AH2 (rxn05896, EC 1.7.99.4)
- Nitrite [inside] + Nitrate [outside] <=> Nitrite [outside] + Nitrate [inside] (rxn09004)
- Nitrate [inside] <=> Nitrate [outside] (rxn09005)
- NO + O2- => Nitrate (rxn10795)
- H+ [outside] + Nitrate [inside] <=> H+ [inside] + Nitrate [outside] (rxn10977)
- H+ [outside] + Nitrate [third compartment] <=> H+ [inside] + Nitrate [inside] (rxn12431)
- H2O + Nitrite + 2 Cytochrome c3+ <=> H+ + 2 Cytochrome c2+ + Nitrate (rxn14173, EC 1.7.99.4)
- O2 + 2 Nitrite => 2 H+ + 2 Nitrate (rxn14184)
- H2O + Nitrite + A <=> Nitrate + AH2 (rxn14358, EC 1.7.99.4)
- 3 Nitrite <=> H2O + H+ + Nitrate + 2 NO (rxn16597, EC 1.7.6.1)
- H2O + Nitrite + 2 Oxidized-ferredoxins <=> 3 H+ + Nitrate + 2 Reduced-ferredoxins (rxn17266, EC 1.7.7.2)
- H2O + Nitrite + NAD-P-OR-NOP <=> 2 H+ + Nitrate + NADH-P-OR-NOP (rxn20279, EC 1.7.1.2)
- H2O + Nitrite + Acceptor <=> Nitrate + Donor-H2 (rxn20280, EC 1.7.99.4)
- H2O + Nitrite + Cytochromes-C-Oxidized <=> 3 H+ + Nitrate + Cytochromes-C-Reduced (rxn20694, EC 1.7.2.-)
- 2 O2 + 2 NO + NADH-P-OR-NOP <=> H+ + 2 Nitrate + NAD-P-OR-NOP (rxn20769, EC 1.14.12.17)
- 2 H+ + Nitrite + 2 e- <=> H2O + Nitrate (rxn28219)
- Extracellular Nitrate [outside] <=> Nitrate [inside] (rxn34078)
- Peroxynitrite => Nitrate (rxn47994)
- H2O + Nitrite + Sulfur-Acceptors <=> 3 H+ + Nitrate + Donor-H2 (rxn49386)
- H2O + Nitrite + 2 oxidized [2Fe-2S]-[ferredoxin] <=> 2 H+ + Nitrate + 2 reduced [2Fe-2S]-[ferredoxin] (rxn49436)
- H2O + 3 O2 + 3 propionate 3-nitronate => H2O2 + 2 H+ + Nitrite + 3 3-Oxopropanoate + 2 Nitrate (rxn54275)
Consumed in:
- NADH + 2 H+ + Nitrate => H2O + NAD + Nitrite (rxn00571, EC 1.6.6.1, 1.7.1.1)
- NADPH + 2 H+ + Nitrate => H2O + NADP + Nitrite (rxn00572, EC 1.7.1.2, 1.7.1.3)
- 3 H+ + Nitrate => H2O + Nitrite (rxn00574)
- 3 H+ + Nitrate + Ferrocytochrome <=> H2O + Nitrite + Ferricytochrome (rxn02205, EC 1.9.6.1)
- H+ [outside] + Nitrate [inside] + mql7 [inside] <=> H2O [inside] + Nitrite [inside] + Menaquinone 7 [inside] (rxn05748, EC 1.7.99.4)
- Nitrate + 2 Ferrocytochrome b <=> H2O + Nitrite + 2 Ferricytochrome b (rxn05895, EC 1.9.6.1)
- H+ + Nitrate + QH2 <=> H2O + Nitrite + Q (rxn06110, EC 1.7.99.4)
- H+ [inside] + Nitrate [inside] + Ubiquinol-8 [outside] <=> H2O [inside] + Nitrite [inside] + Ubiquinone-8 [outside] (rxn09000, EC 1.7.99.4)
- H+ [outside] + Nitrate [inside] + Ubiquinol-8 [inside] <=> H2O [inside] + Nitrite [inside] + Ubiquinone-8 [inside] (rxn09001, EC 1.7.99.4)
- H+ [inside] + Nitrate [inside] + Menaquinol 8 [outside] => H2O [inside] + Nitrite [inside] + Menaquinone 8 [outside] (rxn09002, EC 1.7.99.4)
- H+ [outside] + Nitrate [inside] + Menaquinol 8 [inside] => H2O [inside] + Nitrite [inside] + Menaquinone 8 [inside] (rxn09003)
- H+ + Nitrate + trdrd <=> H2O + Nitrite + trdox (rxn10966)
- 3 NADH + Nitrate => H2O + 3 NAD + Nitrite (rxn11159)
- H+ + Nitrate + Menaquinol <=> H2O + Nitrite + mql7 (rxn11160)
- 3 H+ + Nitrate + 2 Ferrocytochrome <=> H2O + Nitrite + 2 Ferricytochrome (rxn11973, EC 1.9.6.1)
- H+ + Nitrate + Ubiquinol-8 <=> H2O + Nitrite + Ubiquinone-8 (rxn12498, EC 1.7.5.1, 1.7.99.4)
- H+ [inside] + Nitrate [inside] + mql7 [outside] <=> H2O [inside] + Nitrite [inside] + Menaquinone 7 [outside] (rxn13732, EC 1.7.99.4)
- H+ [inside] + Nitrate [inside] + methymenaquinol 7 [outside] <=> H2O [inside] + Nitrite [inside] + methylmenaquinone 7 [outside] (rxn13733, EC 1.7.99.4)
- 2 H+ [inside] + Nitrate [inside] + Ubiquinol-8 [inside] <=> H2O [inside] + 2 H+ [outside] + Nitrite [inside] + Q [inside] (rxn13862)
- 3 H+ [outside] + Nitrate [inside] + Cytochrome-C-red [inside] <=> H2O [inside] + Nitrite [inside] + Cytochrome-C-ox [inside] (rxn14427)
- Nitrate + p-Hydroquinone <=> H2O + Nitrite + C15602 (rxn16339, EC 1.7.5.1)
- Nitrate + Reduced-cytochromes <=> Nitrite + Oxidized-cytochromes (rxn20277, EC 1.9.6.1)
- H+ + Nitrate + ETR-Quinols <=> H2O + Nitrite + ETR-Quinones (rxn21509, EC 1.7.5.1)
- H+ [outside] + Nitrate [inside] + Menaquinols [inside] <=> H2O [inside] + Nitrite [inside] + Menaquinones [inside] (rxn26054, EC 1.7.5.1)
- 3 H+ + Nitrate + 2 e- <=> H2O + Nitrite (rxn26151)
- H+ + Nitrate + Ubiquinols <=> H2O + Nitrite + Ubiquinones (rxn26381, EC 1.7.5.1, 1.7.99.4)
- NADH + Nitrate <=> NAD + Nitrite (rxn30739)
- H+ + Nitrate + Phytonadiol => H2O + Nitrite + Vitamin K1 (rxn37044, EC 1.7.5.1)
- H+ + Nitrate + 2-Demethylmenaquinol 8 => H2O + Nitrite + 2-Demethylmenaquinone 8 (rxn37045, EC 1.7.5.1)
- H+ + Nitrate + ubiquinol(9) <=> H2O + Nitrite + Ubiquinone-9 (rxn37046, EC 1.7.5.1, 1.7.99.4)
- H+ + Nitrate + ubiquinol(10) <=> H2O + Nitrite + Ubidecarenone (rxn37047, EC 1.7.5.1, 1.7.99.4)
- 4 H+ + Nitrate + 3 e- <=> 2 H2O + NO (rxn43339)
- 3 H+ [inside] + Nitrate [inside] + Ubiquinols [inside] <=> H2O [inside] + 2 H+ [outside] + Nitrite [inside] + Ubiquinones [inside] (rxn44268)
- 10 H+ + Nitrate + 8 e- <=> 3 H2O + NH3 (rxn44592)
- 3 H+ [inside] + Nitrate [inside] + Menaquinols [inside] <=> H2O [inside] + 2 H+ [outside] + Nitrite [inside] + Menaquinones [inside] (rxn45148)
- H+ + Nitrate + Menaquinols <=> H2O + Nitrite + Menaquinones (rxn45975)
- 3 H+ [inside] + Nitrate [inside] + 2 Cytochromes-C-Reduced [outside] <=> H2O [inside] + Nitrite [inside] + 2 Cytochromes-C-Oxidized [outside] (rxn46891)
- 3 H+ + Nitrate + 2 Cytochromes-C-Reduced <=> H2O + Nitrite + 2 Cytochromes-C-Oxidized (rxn47760, EC 1.9.6.1)
- 2 H+ + Nitrate + 2 Fe(II)-[cytochrome] <=> H2O + Nitrite + 2 Fe(III)-[cytochrome] (rxn48794)
- Nitrate + a ubiquinol <=> H2O + Nitrite + a ubiquinone (rxn49860)
- H+ [inside] + Nitrate [outside] + Ubiquinol-8 [inside] <=> H2O [outside] + Nitrite [outside] + Ubiquinone-8 [inside] (rxn49861)
- Nitrate + a menaquinol <=> H2O + Nitrite + a menaquinone (rxn49862)
- H+ + Nitrate + Menaquinol 8 => H2O + Nitrite + Menaquinone 8 (rxn49863)
- 2 H+ [inside] + Nitrate [inside] + a menaquinol [inside] <=> H2O [inside] + 2 H+ [outside] + Nitrite [inside] + a menaquinone [inside] (rxn49864)
- 3 H+ [inside] + Nitrate [inside] + Menaquinol 8 [inside] => H2O [inside] + 2 H+ [outside] + Nitrite [inside] + Menaquinone 8 [inside] (rxn49865)
- 2 H+ [inside] + Nitrate [inside] + a ubiquinol [inside] <=> H2O [inside] + 2 H+ [outside] + Nitrite [inside] + a ubiquinone [inside] (rxn49866)
- 3 H+ [inside] + Nitrate [inside] + Ubiquinol-8 [inside] <=> H2O [inside] + 2 H+ [outside] + Nitrite [inside] + Ubiquinone-8 [inside] (rxn49867)
- H+ + Nitrate + a quinol <=> H2O + Nitrite + a_quinone (rxn54033)
- H+ [inside] + Nitrate [outside] + Ubiquinols [inside] <=> H2O [outside] + Nitrite [outside] + Ubiquinones [inside] (rxn58556)
- H+ [inside] + Nitrate [outside] + Menaquinols [inside] <=> H2O [outside] + Nitrite [outside] + Menaquinones [inside] (rxn58682)
- 3 H+ [inside] + Nitrate [inside] + ETR-Quinols [inside] <=> H2O [inside] + 2 H+ [outside] + Nitrite [inside] + ETR-Quinones [inside] (rxn58849)
- 3 H+ [inside] + Nitrate [inside] + MKH2-9 [inside] => H2O [inside] + 2 H+ [outside] + Nitrite [inside] + MK-9 [inside] (rxn58853)
- 4 H+ [inside] + Nitrate [inside] + 3 e- [outside] <=> 2 H2O [inside] + NO [inside] (rxn59165)
- 10 H+ [inside] + Nitrate [inside] + 8 e- [outside] <=> 3 H2O [inside] + NH3 [inside] (rxn59192)
- 2 H+ [outside] + Nitrate [outside] + 2 e- [inside] <=> H2O [outside] + Nitrite [outside] (rxn59221)
- 2 H+ [inside] + Nitrate [inside] + 2 e- [outside] <=> H2O [inside] + Nitrite [inside] (rxn59222)